Gentianose
KEGG compound C08239
Also called: beta-D-Fructofuranosyl O-beta-D-glucopyranosyl-(1-6)-alpha-D-glucopyranoside

Properties:
- Formula: C18H32O16
- Exact mass: 504.169
- Mol weight: 504.4371

Cross-references:
- CAS: 25954-44-3
- PubChem: 10438
- ChEBI: 28782
- KNApSAcK: C00001135
- NIKKAJI: J17.211A
